Plcz1 (MGI:MGI:2150308)
GO-CAM causal activity model. Organism: Mus musculus.

Annotated activities:
- Plcz1 has C-type glycerophospholipase activity [PMID 12117804]
- Plcz1 acts causally upstream of or within egg activation [PMID 12117804]
- Plcz1 acts causally upstream of or within calcium ion transport [PMID 12117804]